Type: chemical
Organism: Homo sapiens

Targets:
[this chemical] down-regulates PLK1 by chemical inhibition. Other

Regulator: Volasertib
Identifier: CID:10461508